SKG1 (SGD:S000001808)
Organism: Saccharomyces cerevisiae S288C
Type: Gene Ontology causal activity model

Annotated activities:
- SKG1 has no recorded molecular function [no data found: GO_REF:0000015]
- SKG1 acts in fungal-type cell wall organization [mutant phenotype: PMID 15645486]
Other statements:
- SKG1 (located in cellular bud tip) [direct assay: PMID 15645486]
- SKG1 (located in cellular bud) [high throughput direct assay: PMID 14562095]
- SKG1 (located in incipient cellular bud site) [direct assay: PMID 15645486]